Curated chemical-gene interactions, Comparative Toxicogenomics Database
Organism: Drosophila melanogaster

Interactions in context:
- SLC18A2 protein alternative form affects the transport of the compound (PMID 15849736)

Compound: Histamine (MeSH D006632)
